One subsystem of OptFlux repository model iAbaylyiV4, a genome-scale metabolic model of Acinetobacter baylyi ADP1: 4 reactions and 3 genes.
The model file names no subsystems; reactions are grouped by the subsystem or pathway that their identifiers have in BiGG, VMH, KEGG or MetaCyc, so a group may be only a fragment of its pathway.

1. deoxyguanosinetriphosphate triphosphohydrolase
   h2o + dgtp => pppi + deoxyguanosine  (cytosol)
   Genes: ACIAD_RS11880 [ACIAD2613]

2. atp pyrophosphatase
   h2o + atp => amp + pyrophosphate  (cytosol)
   Genes: mazG [ACIAD3065]

3. dgtp pyrophosphorylase
   h2o + dgtp => dgmp + pyrophosphate  (cytosol)
   Genes: mazG [ACIAD3065]

4. bis(5'-nucleosyl)-tetraphosphatase (symmetrical)
   p(1),p(4)-bis(5'-adenosyl)tetraphosphate + h2o => 2 adp  (cytosol)
   Genes: ACIAD_RS13580 [ACIAD3008]

Genes: ACIAD_RS11880, mazG, ACIAD_RS13580

Subsystem: Purine metabolism